Plekhm1 (MGI:MGI:2443207)
GO-CAM causal activity model. Organism: Mus musculus.

Annotated activities:
- Plekhm1 has protein binding; input Pafah1b1 [physical interaction: PMID 22073305]